EC 4.6.1.19: ribonuclease T2 (BRENDA) (part 2 of 4)
Reaction: RNA + H2O = an [RNA fragment]-3'-nucleoside-3'-phosphate + a 5'-hydroxy-ribonucleotide-3'-[RNA fragment]

Naskalski, J.; Anyszek, T.; Surdacka, E.; Hoyer, B.; Sulowicz, W. Acid ribonuclease and alkaline ribonuclease isoenzymes in plasma of patients with decreased glomerular filtration rate (2004), Clin. Chem. Lab. Med., 42, 279-282.
Organisms: Homo sapiens
Natural substrates and products: enzyme concentration in plasma is increased in case of impaired glomerular filtration rate of the kidney, patients suffering chronic renal insufficiency accumulate the enzyme in the plasma low molecular weight fraction; RNA + H2O -> ? (degradation of RNA)
Substrates and products: RNA + H2O -> ? (yeast RNA)
Specific activity: enzyme levels at different kidney glomerular filtration rates of blood
Localisation: extracellular
Source tissue: blood; leukocyte (the plasma acid RNase is mainly of leukocyte origin); plasma; serum
Post-translational modification: glycoprotein
Subunits: x * 15000-16000
pH optimum: 6.5 (assay at)
Temperature optimum: 37 °C (assay at)
pI: 10 (above)
Names used: acid RNase; leukocytic-type acid RNase

Tanaka, N.; Arai, J.; Inokuchi, N.; Koyama, T.; Ohgi, K.; Irie, M.; Nakamura, K.T. Crystal structure of a plant ribonuclease, RNase LE (2000), J. Mol. Biol., 298, 859-873.
Organisms: Solanum lycopersicum
Protein: P80022
Reaction and mechanism: RNA + H2O = an [RNA fragment]-3'-nucleoside-3'-phosphate + a 5'-hydroxy-ribonucleotide-3'-[RNA fragment] (catalytic hydrolysis mechanism, active site structure, the conserved active site residues His39, His92, and His 97 are essential for activity, Glu93 and Lys96 are important)
Substrates and products: broad substrate specificity; RNA + H2O -> nucleoside 3'-phosphates and 3'-phosphooligonucleotides (product: via oligonucleotides or mononucleotides with 2',3'-cyclic phosphate at the 3'-side)
Source tissue: cell culture
Variants: H109F (site-directed mutagenesis, 35% activity compared to the wild-type enzyme); H134F (site-directed mutagenesis, 49% activity compared to the wild-type enzyme); H39F (site-directed mutagenesis, conserved active site residue, 0.18% activity compared to the wild-type enzyme); H92F (site-directed mutagenesis, conserved active site residue, 0.21% activity compared to the wild-type enzyme); H97F (site-directed mutagenesis, conserved active site residue, 0.12% activity compared to the wild-type enzyme)
Subunits: x * 24000, about; disulfide bridge pattern
Molecular weight: 24000 Da (x * 24000, about)
pH optimum: 5.5
Temperature optimum: 37 °C (assay at)
Crystal structure: 20 mg/ml purified recombinant wild-type enzyme, hanging drop vapour diffusion method, equal volumes of protein solution, 20 mM citrate, pH 5.0, and reservoir solution, 0.1 M citrate, pH 5.0, 36% w/v PEG 1540, X-ray diffraction structure determination and analysis at 1.65-2.2 A resolution of wild-type enzyme crystals and heavy atom derivatives
Names used: acid ribonuclease; acid RNase; base-non-specific ribonuclease; Escherichia coli ribonuclease I' ribonuclease PP2'; Escherichia coli ribonuclease II; enzyme belongs to the ribonuclease T2 family, structure comparison and amino acid sequence alignment; non-base specific ribonuclease; nonbase-specific RNase; nonspecific RNase; ribonnuclease (non-base-specific); ribonuclease (non-base-specific); ribonuclease 3'-oligonucleotide hydrolase; ribonuclease II; ribonuclease LE; ribonuclease M; ribonuclease N2; ribonuclease nucleotido-2'-transferase (cyclizing); ribonuclease PP3; ribonuclease U4; RNase (non-base specific); RNase CL; RNase II; RNase LE; RNase M; RNase Ms; RNase T2

Abel, S.; Kock, M. Secretory acid ribonucleases from tomato, Lycopersicon esculentum Mill (2001), Methods Enzymol., 341, 351-368.
Organisms: Arabidopsis thaliana, Zinnia elegans, Momordica charantia, Nicotiana glutinosa, Solanum lycopersicum
Protein: bitter gourd, RNase MC1 [Momordica charantia]; NGR3 (Q9SSV1) (RNase NGR3) [Nicotiana glutinosa]; 1 extracellular, 3 vacuolar and 1 microsomal enzyme forms [Solanum lycopersicum]
Natural substrates and products: besides other physiological functions in leaf and flower senescence and response to plant hormones, phosphate starvation, and wounding, the enzymes play a role in self-incompatibility cell-to-cell interactions [Solanum lycopersicum]; enzyme plays a role in self-incompatibility cell-to-cell interactions [Arabidopsis thaliana, Zinnia elegans, Momordica charantia, Nicotiana glutinosa]
Substrates and products: 2',3'-cyclic NMP + H2O -> 3'(2')-NMP (slower side reaction, intrinsic cyclic nucleotide phosphodiesterase activity) [Solanum lycopersicum]; enzymes show preference for release of guanine mononucleotides from diribonucleoside monophosphates or RNA, preference in descending order is G, A, U, C [Solanum lycopersicum]; nucleotidyl-3',5'-nuceotide + H2O -> 2',3'-cyclic NMP + 3'(2')-NMP (determination of base specificity) [Solanum lycopersicum]; RNA + H2O -> 2',3'-cyclic NMP + 3'(2')-NMP (high-molecular weight fraction of RNA from Torula yeast, typeII-S; product: 2',3'-cyclic NMPs are are further hydrolyzed in a side reaction) [Solanum lycopersicum]
Metals and ions: RNases LE, LX and LV-3 do not require divalent cations [Solanum lycopersicum]
Activators (+): citrate (25 mM sodium citrate buffer results in 170% activity compared to 100% activity in sodium acetate buffer, both pH 5.6) [Solanum lycopersicum]; enzymes are induced by phosphate starvation [Solanum lycopersicum]; phosphate (25 mM sodium phosphate buffer results in 153% activity compared to 100% activity in sodium acetate buffer, both pH 5.6) [Solanum lycopersicum]
Inhibitors (-): 4-chloromercuribenzoic acid (80% inhibition of RNase LE at 1 mM) [Solanum lycopersicum]; Ag+ (complete inhibition at 10 mM) [Solanum lycopersicum]; Al3+ (complete inhibition at 10 mM) [Solanum lycopersicum]; Cu2+ (complete inhibition at 10 mM) [Solanum lycopersicum]; Hg2+ (complete inhibition at 10 mM) [Solanum lycopersicum]; no effect of 2.5 mM EDTA, no product inhibition [Solanum lycopersicum]; Zn2+ (complete inhibition at 10 mM) [Solanum lycopersicum]
Localisation: endoplasmic reticulum (RNase LX) [Solanum lycopersicum]; extracellular (RNase LE) [Solanum lycopersicum]; microsome (RNase LX) [Solanum lycopersicum]; vacuole (RNases LV1-3) [Solanum lycopersicum]
Source tissue: cell suspension culture (phosphate-starved) [Solanum lycopersicum]; culture medium (from phosphate-starved cells) [Solanum lycopersicum]; leaf [Nicotiana glutinosa]; seed [Momordica charantia]
Post-translational modification: the enzymes contain secretory targeting signals, RNase LX contains an ER retention signal sequence [Solanum lycopersicum]
Subunits: comparison of primary, secondary, and tertiary structures, overview [Arabidopsis thaliana, Solanum lycopersicum, Zinnia elegans, Momordica charantia, Nicotiana glutinosa]
pH optimum: 5-6 (acidic optimum with yeast RNA as a substrate) [Solanum lycopersicum]
Temperature optimum: 37 °C (assay at) [Solanum lycopersicum]
pI: 4 (about, RNase LV-3, isoelectric focusing) [Solanum lycopersicum]; 4.9 (about, RNase LV-1, isoelectric focusing) [Solanum lycopersicum]; 4.9 (about, RNase LV-2, isoelectric focusing) [Solanum lycopersicum]; 4.9 (about, RNase LX, isoelectric focusing) [Solanum lycopersicum]
Thermal stability: 100 °C (5 min, different pH values and ionic strengths, complete inactivation) [Solanum lycopersicum]
Storage: -20°C, purified enzymes, at least 2 months, no loss of activity [Solanum lycopersicum]
Cloning: enzymes are S-gene products, cloning of RNases Le and LX, DNA and amino acid sequence determination and analysis [Solanum lycopersicum]
Purification: preparation of microsomes, protoplasts, vacuoles, cell culture supernatant, purification of RNase LE, LX, and LV-1-3, different methods, 1800-4400fold, overview [Solanum lycopersicum]
Names used: enzymes are S-like ribonucleases [Arabidopsis thaliana, Zinnia elegans, Nicotiana glutinosa]; enzymes belong to the RNase 1-type and are S-like RNases [Solanum lycopersicum]; enzymes is a S-like ribonuclease [Momordica charantia]; ribonuclease LE [Solanum lycopersicum]; RNase LE [Solanum lycopersicum]; RNase LV-1 [Solanum lycopersicum]; RNase LV-2 [Solanum lycopersicum]; RNase LV-3 [Solanum lycopersicum]; RNase LX [Solanum lycopersicum]; RNase MC1 [Momordica charantia]; RNase NGR3 [Nicotiana glutinosa]; RNase NW [Nicotiana glutinosa]; RNS1 [Arabidopsis thaliana]; RNS2 [Arabidopsis thaliana]; RNS3 [Arabidopsis thaliana]; ZRNase I [Zinnia elegans]; ZRNase II [Zinnia elegans]

Irie, M.; Ohgi, K. Ribonuclease T2 (2001), Methods Enzymol., 341, 42-55.
Organisms: Aeromonas hydrophila, Bos taurus, Classical swine fever virus, Crassostrea gigas, Cucumis melo, Cucumis sativus, Dictyostelium discoideum, Drosophila melanogaster, Gallus gallus, Irpex lacteus, Lentinula edodes, Lithobates catesbeianus, Momordica charantia, Nicotiana alata, Physarum polycephalum, Phytophthora nicotianae, Rattus norvegicus, Rhizopus niveus, squid, Sus scrofa, Tetrahymena pyriformis, Trichoderma viride, Aspergillus oryzae, Aspergillus phoenicis, Escherichia coli, Luffa aegyptiaca, Solanum lycopersicum
Protein: commercial digestive Taka-diastase [Aspergillus oryzae]; i.e. molsin [Aspergillus phoenicis]; gene ran [Escherichia coli]; 2 enzyme forms LC1 and LC2 [Luffa aegyptiaca]; 5 enzyme forms: RNases LV-1-3, LE and LX [Solanum lycopersicum]
Reaction and mechanism: RNA + H2O = an [RNA fragment]-3'-nucleoside-3'-phosphate + a 5'-hydroxy-ribonucleotide-3'-[RNA fragment] (reaction mechanism) [Aspergillus oryzae, Aspergillus phoenicis]; RNA + H2O = an [RNA fragment]-3'-nucleoside-3'-phosphate + a 5'-hydroxy-ribonucleotide-3'-[RNA fragment] (reaction mechanism, His109, Lys108, His104, and His46 are involved) [Rhizopus niveus]
Natural substrates and products: RNase LX is related to RNA metabolism in the final stage of senescence, all enzyme forms are related in phosphate remobilization [Solanum lycopersicum]; the enzyme confers hypersensitive response and aquired resistance to pathogens [Phytophthora nicotianae]; the enzyme protects the seed from pathogens [Cucumis sativus, Cucumis melo, Luffa aegyptiaca, Momordica charantia]; the enzyme serves as a self-incompatibility factor, a mechanism that prevents pollen from one flower from fertilizing other flowers of the same plant [Nicotiana alata]
Substrates and products: base specificity [Dictyostelium discoideum, Aspergillus oryzae, Aspergillus phoenicis, Rhizopus niveus, Momordica charantia]; RNA + H2O -> nucleoside 3'-phosphates and 3'-phosphooligonucleotides (product: via oligonucleotides or mononucleotides with 2',3'-cyclic phosphate at the 3'-side) [Gallus gallus, Drosophila melanogaster, Escherichia coli, Rattus norvegicus, Sus scrofa, Bos taurus, Tetrahymena pyriformis, Dictyostelium discoideum, Lithobates catesbeianus, Solanum lycopersicum, Cucumis sativus, Aeromonas hydrophila, Physarum polycephalum, Aspergillus oryzae, Lentinula edodes, Aspergillus phoenicis, Trichoderma viride, Cucumis melo, Crassostrea gigas, Rhizopus niveus, Irpex lacteus, Classical swine fever virus, Luffa aegyptiaca, Momordica charantia, Nicotiana alata, squid, Phytophthora nicotianae]
Inhibitors (-): 2'(3')-UMP [Aspergillus oryzae, Aspergillus phoenicis, Rhizopus niveus]; 2'-AMP [Aspergillus oryzae, Aspergillus phoenicis, Rhizopus niveus]; 2'-CMP [Aspergillus oryzae, Aspergillus phoenicis, Rhizopus niveus]; 2'-GMP [Aspergillus oryzae, Aspergillus phoenicis, Rhizopus niveus]; 3'-AMP [Aspergillus oryzae, Aspergillus phoenicis, Rhizopus niveus]; Cu2+ (strong inhibition) [Aspergillus oryzae, Aspergillus phoenicis, Rhizopus niveus]; heparin [Bos taurus, squid]; Hg2+ (strong inhibition) [Aspergillus oryzae, Aspergillus phoenicis, Rhizopus niveus]; iodoacetamide (irreversible inhibition at pH 5.0, modification site is one of the two catalytic His residues) [Aspergillus oryzae, Aspergillus phoenicis, Rhizopus niveus]; iodoacetate (irreversible inhibition at pH 5.0, modification site is one of the two catalytic His residues) [Aspergillus oryzae, Aspergillus phoenicis, Rhizopus niveus]; inhibitory effect of mononucleotide phosphates in descending order 2'-AMP, 2'-GMP, 3'-AMP, 2'-CMP, 2'(3')-UMP [Aspergillus oryzae, Aspergillus phoenicis, Rhizopus niveus]; no inhibition by human placental RNase inhibitor [Bos taurus, squid]; Zn2+ (strong inhibition) [Aspergillus oryzae, Aspergillus phoenicis, Rhizopus niveus]
Specific activity: 583 µmol/min/mg (purified enzyme) [Trichoderma viride]; 968 µmol/min/mg (purified enzyme) [Crassostrea gigas]
Localisation: endoplasmic reticulum (RNase LX) [Solanum lycopersicum]; extracellular (secretion) [Phytophthora nicotianae]; extracellular (RNase LE) [Solanum lycopersicum]; lysosome [Rattus norvegicus]; particle-bound (lysosome-like particle) [Tetrahymena pyriformis, Dictyostelium discoideum]; periplasm [Escherichia coli, Aeromonas hydrophila]; vacuole (RNases LV-1-3) [Solanum lycopersicum]
Source tissue: cell culture [Solanum lycopersicum]; commercial preparation [Trichoderma viride]; cotyledon [Cucumis sativus]; leaf (senescent, expression of both RNases Le and LX) [Solanum lycopersicum]; liver [Gallus gallus, Rattus norvegicus, Lithobates catesbeianus, squid]; seed [Cucumis melo, Luffa aegyptiaca, Momordica charantia]; seed (coat and cotyledon) [Cucumis sativus]; spleen [Sus scrofa, Bos taurus]
Post-translational modification: RNase LX contains a putative signal for ER retention [Solanum lycopersicum]
Variants: expression of the enzyme in transgenic Nicotiana alata plants allows the plants to accept pollen from another Nicotiana alata self-incompatible plant [Escherichia coli]; transgenic plants expressing the Escherichia coli gene instead of the endogenous gene do not reject the pollen of another self-incompatibele Nicotiana alata plant [Nicotiana alata]
Subunits: enzyme contains the conserved sequences CAS1 and CAS2 [Gallus gallus, Drosophila melanogaster, Escherichia coli, Sus scrofa, Bos taurus, Tetrahymena pyriformis, Dictyostelium discoideum, Lithobates catesbeianus, Solanum lycopersicum, Aeromonas hydrophila, Physarum polycephalum, Aspergillus oryzae, Lentinula edodes, Aspergillus phoenicis, Trichoderma viride, Crassostrea gigas, Rhizopus niveus, Irpex lacteus, Classical swine fever virus, Momordica charantia, Nicotiana alata]
pH optimum: sharp pH optimum in the acidic range [Rattus norvegicus, Sus scrofa, Bos taurus]; 5 (assay at) [Gallus gallus, Drosophila melanogaster, Escherichia coli, Rattus norvegicus, Sus scrofa, Bos taurus, Tetrahymena pyriformis, Dictyostelium discoideum, Lithobates catesbeianus, Solanum lycopersicum, Cucumis sativus, Aeromonas hydrophila, Physarum polycephalum, Aspergillus oryzae, Lentinula edodes, Aspergillus phoenicis, Trichoderma viride, Cucumis melo, Crassostrea gigas, Rhizopus niveus, Irpex lacteus, Classical swine fever virus, Luffa aegyptiaca, Momordica charantia, Nicotiana alata, squid, Phytophthora nicotianae]
pH range: pH profile [Rattus norvegicus, Sus scrofa, Bos taurus]
Temperature optimum: 37 °C (assay at) [Gallus gallus, Drosophila melanogaster, Escherichia coli, Rattus norvegicus, Sus scrofa, Bos taurus, Tetrahymena pyriformis, Dictyostelium discoideum, Lithobates catesbeianus, Solanum lycopersicum, Cucumis sativus, Aeromonas hydrophila, Physarum polycephalum, Aspergillus oryzae, Lentinula edodes, Aspergillus phoenicis, Trichoderma viride, Cucumis melo, Crassostrea gigas, Rhizopus niveus, Irpex lacteus, Classical swine fever virus, Luffa aegyptiaca, Momordica charantia, Nicotiana alata, squid, Phytophthora nicotianae]
Purification: 9 steps, overview [Crassostrea gigas]; further purification of a commercial preparation in 8 steps [Trichoderma viride]
Names used: acid RNase [Rattus norvegicus]; base nonspecific RNase [Gallus gallus, Escherichia coli, Rattus norvegicus, Sus scrofa, Bos taurus, Tetrahymena pyriformis, Dictyostelium discoideum, Lithobates catesbeianus, Solanum lycopersicum, Cucumis sativus, Aeromonas hydrophila, Physarum polycephalum, Aspergillus oryzae, Aspergillus phoenicis, Trichoderma viride, Cucumis melo, Crassostrea gigas, Rhizopus niveus, Luffa aegyptiaca, Momordica charantia, Nicotiana alata, squid, Phytophthora nicotianae]; BSP1 [Bos taurus]; cryptogenin [Phytophthora nicotianae]; cusativin [Cucumis sativus]; melosin [Cucumis melo]; enzyme belongs to the RNase T2 family [Gallus gallus, Drosophila melanogaster, Escherichia coli, Rattus norvegicus, Sus scrofa, Bos taurus, Tetrahymena pyriformis, Dictyostelium discoideum, Lithobates catesbeianus, Solanum lycopersicum, Cucumis sativus, Aeromonas hydrophila, Physarum polycephalum, Aspergillus oryzae, Lentinula edodes, Aspergillus phoenicis, Trichoderma viride, Cucumis melo, Crassostrea gigas, Rhizopus niveus, Irpex lacteus, Classical swine fever virus, Luffa aegyptiaca, Momordica charantia, Nicotiana alata, squid, Phytophthora nicotianae]; PSP1 [Sus scrofa]; ribonuclease T2 [Gallus gallus, Drosophila melanogaster, Escherichia coli, Rattus norvegicus, Sus scrofa, Bos taurus, Tetrahymena pyriformis, Dictyostelium discoideum, Lithobates catesbeianus, Solanum lycopersicum, Cucumis sativus, Aeromonas hydrophila, Physarum polycephalum, Aspergillus oryzae, Lentinula edodes, Aspergillus phoenicis, Trichoderma viride, Cucumis melo, Crassostrea gigas, Rhizopus niveus, Irpex lacteus, Classical swine fever virus, Luffa aegyptiaca, Momordica charantia, Nicotiana alata, squid, Phytophthora nicotianae]; RNase AH [Aeromonas hydrophila]; RNase CL1 [Gallus gallus]; RNase Dd1 [Dictyostelium discoideum]; RNase I [Escherichia coli]; RNase Irp3 [Irpex lacteus]; RNase LC1 [Luffa aegyptiaca]; RNase LC2 [Luffa aegyptiaca]; RNase LE [Solanum lycopersicum]; RNase Le2 [Lentinula edodes]; RNase LX [Solanum lycopersicum]; RNase M [Aspergillus phoenicis]; RNase MC1 [Momordica charantia]; RNase Rh [Rhizopus niveus]; RNase S2 [Nicotiana alata]; RNase T2 [Gallus gallus, Drosophila melanogaster, Escherichia coli, Rattus norvegicus, Sus scrofa, Bos taurus, Tetrahymena pyriformis, Dictyostelium discoideum, Lithobates catesbeianus, Solanum lycopersicum, Cucumis sativus, Aeromonas hydrophila, Physarum polycephalum, Aspergillus oryzae, Lentinula edodes, Aspergillus phoenicis, Trichoderma viride, Cucumis melo, Crassostrea gigas, Rhizopus niveus, Irpex lacteus, Classical swine fever virus, Luffa aegyptiaca, Momordica charantia, Nicotiana alata, squid, Phytophthora nicotianae]; S-like RNase [Solanum lycopersicum, Cucumis sativus, Cucumis melo, Momordica charantia, Nicotiana alata]; self-incompatibility factor [Nicotiana alata]

Subbarayan, P.R.; Deutscher, M.P. Escherichia coli RNase M is a multiply altered form of RNase I (2001), RNA, 7, 1702-1707.
Organisms: Escherichia coli, Escherichia coli CA265
Protein: rna gene [Escherichia coli, Escherichia coli CA265]
Natural substrates and products: RNA + H2O -> ? (enzyme is responsible for degradation of mRNA) [Escherichia coli, Escherichia coli CA265]
Substrates and products: RNA + H2O -> nucleoside 3'-phosphates + 3'-phosphooligonucleotides (5S rRNA and tRNA from Escherichia coli) [Escherichia coli, Escherichia coli CA265]
Variants: alteration of the RNase I by mutantion of 3 amino acids to RNase M sequence and confer of enzyme properties, comparison of RNase M mutant strain activities [Escherichia coli]
pH optimum: 7.5 (assay at) [Escherichia coli]
Temperature optimum: 37 °C (assay at) [Escherichia coli]
Cloning: rna gene encoding the enzyme contains a UGA nonsense codon at position 5 and is a multiply altered form of RNase I gene [Escherichia coli]
Names used: enzyme is a multiply altered form of RNase I [Escherichia coli]; RNase M [Escherichia coli]

Kimura, K.; Numata, T.; Kakuta, Y.; Kimura, M. Amino acids conserved at the C-terminal half of the ribonuclease T2 family contribute to protein stability of the enzymes (2004), Biosci. Biotechnol. Biochem., 68, 1748-1757.
Organisms: Momordica charantia
Protein: MC1 (P23540) (bitter gourd)
Substrates and products: cytidylyl-3',5'-uridine -> ? (37°C, pH 5.5)
Variants: A105L (significant loss of activity, significant decrease in thermostability); D107A (little effect on thermostability); F102A (considerable less stable than the wild-type in guanidine-HCl, significant decrease in thermostability); F190A (significant decrease in thermostability); G127A (moderate decrease in thermostability); G144A (moderate decrease in thermostability); G173A (little effect on thermostability); L162A (unstable); P125A (moderate decrease in thermostability); V165A (moderate decrease in thermostability); Y101A (considerable less stable than the wild-type in guanidine-HCl, significant decrease in thermostability)
Molecular weight: 21190 Da (monomer, calculated from amino acid sequence)
Thermal stability: 47.2 °C (Tm, mutant Y101A); 50.8 °C (Tm, mutant F102A); 56.1 °C (Tm, mutant F190A); 56.9 °C (Tm, mutant A105L); 58.4 °C (Tm, mutant V165A); 60.5 °C (Tm, mutant G144A); 61.7 °C (Tm, mutant G127A); 62.2 °C (Tm, mutant P125A); 63.6 °C (Tm, mutant D107A); 64.2 °C (Tm, mutant G173A); 64.4 °C (Tm, wild-type)
Stability: the wild-type enzyme remains intact during incubation with chymotrypsin for 8 h (pH 8.0, 37°C). Trypsin causes a time-dependent decrease of the RNase MC1 band concomitant with the increase of one peptide. Mutant Y101A is completely degraded by chymotrypsin and trypsin after 2 h. Mutant F102A is also susceptible to protease degradation. In mutants A105L, D107A, P125A, G127A, G144A, V165A, F190A and G173A the degradation pattern is similar to the wild-type.
Organic solvents: guanidine-HCl (mutants Y101A (guanidine-HCl concentration at the midpoint of the transition is 1.59 M) and F102A (guanidine-HCl concentration at the midpoint of the transition is 1.64 M) are considerable less stable than the wild-type (guanidine-HCl concentration at the midpoint of the transition is 2.57 M). In mutant P125A guanidine-HCl concentration at the midpoint of the transition is 2.11 M, in mutant G127A guanidine-HCl concentration at the midpoint of the transition is 2.12 M, in mutant G173A guanidine-HCl concentration at the midpoint of the transition is 2.56 M)
Crystal structure: mutant Y101A in complex with 5'-UMP, resolution at 2.0 A
Cloning: mutants A105L, D107A, P125A, G127A, G144A, V165A and F190A are expressed in Escherichia coli. Mutants Y101A, F102A, L162A and G173A are expressed in Pichia pastoris
Names used: ribonuclease MC1; ribonuclease T2; RNase MC1

Suzuki, R.; Kanno, S.; Ogawa, Y.; Iwama, M.; Tsuji, T.; Ohgi, K.; Irie, M. On a salmon (Oncorhynchus [corrected] keta) liver RNase, belonging to RNase T2 family: primary structure and some properties (2005), Biosci. Biotechnol. Biochem., 69, 343-352.
Organisms: Oncorhynchus keta
Substrates and products: GpC -> ? (pH 5.0, 22°C); RNA -> ? (acetate buffer pH 5.0 or Tris-HCl pH 7.5, 37 °C, 5 min incubation)
KM: 0.109 mM for GpC (pH 5.0, 22°C)
kcat: 2.97 s-1 for GpC (pH 5.0, 22°C)
Source tissue: liver
Molecular weight: 25200 Da (monomer, calculated from amino acid sequence)
pH optimum: 5.5
Purification: to homogeneity
Names used: RNase Ok2; RNase T2

Amblar, M.; Arraiano, C.M. A single mutation in Escherichia coli ribonuclease II inactivates the enzyme without affecting RNA binding (2005), FEBS J., 272, 363-374.
Organisms: Escherichia coli, Escherichia coli JM109
Substrates and products: poly-8 adenylic acid -> AMP + ? (pH 8, 1 mM MgCl2, incubation at 30°C for 5 min) [Escherichia coli, Escherichia coli JM109]
Metals and ions: Mg2+ (required for catalysis) [Escherichia coli]
Variants: D209N (inactivates the enzyme without affecting RNA binding) [Escherichia coli]
Cloning: expression in Escherichia coli BL21(DE3) [Escherichia coli]
Purification: mutant D209N and wild-type [Escherichia coli]
Names used: ribonuclease II [Escherichia coli]; RNase II [Escherichia coli]

Sana, B.; Ghosh, D.; Saha, M.; Mukherjee, J. Purification and characterization of an extracellular, uracil specific ribonuclease from a Bizionia species isolated from the marine environment of the Sundarbans (2008), Microbiol. Res., 163, 31-38.
Organisms: Bacteroides sp.
Natural substrates and products: RNase degrades uracil containing nucleic acids only
Metals and ions: Ba2+ (improves the activity to some extent); Ca2+ (improves the activity to some extent); Mg2+ (enhances the activity by 1.5 times)
Inhibitors (-): Cu2+; Fe2+; Hg2+
Specific activity: 22 µmol/min/mg (purification step crude extract); 89 µmol/min/mg (purification step acetone precipitation); 251 µmol/min/mg (purification step CM-cellulose ion exchange); 426 µmol/min/mg (purification step DEAE ion exchange); 630 µmol/min/mg (purification step Sephadex gel filtration)
Molecular weight: 53000 Da (determined by SDS-PAGE)
pH optimum: 5 (activity assay); 6.5
pH range: 5-8.5 (enzyme retains more than half of its activity)
Temperature optimum: 35 °C; 37 °C (activity assay)
Temperature range: 25-50 °C
Purification: using a CM-cellulose column, a DEAE-cellulose column and a Sephadex-G100 column
Application: biotechnology (isolate could be a novel renewable source of DNase-free RNase enzyme)
Names used: ribonuclease; RNase

Cheng, Z.F.; Deutscher, M.P. An important role for RNase R in mRNA decay (2005), Mol. Cell, 17, 313-318.
Organisms: Escherichia coli
Substrates and products: 5'-CCCCACCACCAUCACUU-3' -> ? (37°C, single stranded 17-mer); the enzyme ceases degradation when it approaches a double stranded region, the enzyme also cannot digest stable, helical regions of RNA
Names used: RNase II

Kock, M.; Gross, N.; Stenzel, I.; Hause, G. Phloem-specific expression of the wound-inducible ribonuclease LE from tomato (Lycopersicon esculentum cv. Lukullus) (2004), Planta, 219, 233-242.
Organisms: Solanum lycopersicum
Protein: P80022 (cv. Lukullus)
Source tissue: cambium; phloem (RNaseLE transcript accumulation occurs preferentially upon wounding); phloem parenchyma cell; root (meristematic zone at root tip and elongation zone at root tip)
Names used: ribonuclease LE; RNaseLE

Kawano, S.; Kakuta, Y.; Nakashima, T.; Kimura, M. Crystal structures of the Nicotiana glutinosa ribonuclease NT in complex with nucleoside monophosphates (2006), J. Biochem., 140, 375-381.
Organisms: Nicotiana glutinosa
Substrates and products: induced upon tobacco mosaic virus infection, structure determined, substrate-binding sites studied with nucleoside monophosphates at concentrations between 1 and 10 mM followed by crystallization
kcat: consists of seven helices and seven beta strands, determined by crystallization
Source tissue: leaf (infected with tobacco mosaic virus)
Crystal structure: determined in complex with either 5'-AMP, 5'-GMP, or 2'-UMP, 1.8 A resolution, data collections and refinement statistics shown, 5'-GMP and 5'-AMP bind both B1 and B2 sites, 2'-UMP predominantly binds B1 site in the crystallized complex, Trp42, Asn44, and Trp50 involved in base-interaction at the primary B1 site, Gln12, Tyr17, Ser78, Leu79, and Phe89 involved in base-recognition at the B2 subsite
Cloning: expressed in Escherichia coli, expression plasmid pPIC9K, host strain GS115
Names used: ribonuclease NT (belongs to the RNase T2 family)

Koeck, M.; Stenzel, I.; Zimmer, A. Tissue-specific expression of tomato Ribonuclease LX during phosphate starvation-induced root growth (2006), J. Exp. Bot., 57, 3717-3726.
Organisms: Solanum lycopersicum
Protein: RNALX (P80196) (rnalx gene, intracellular ribonuclease LX precursor; cv. Lukullus)
Substrates and products: induced expression upon phosphate-starvation, tissue-specific expression patterns in roots analyzed, role during the phosphate starvation response suggested
Specific activity: determined by total RNase activity and in-gel activity assay
Localisation: intracellular (epidermal cells of lateral and adventitious root primordia)
Source tissue: root tip (main and lateral roots)
Cloning: expressed in Escherichia coli, cloning vector pCR2-1, transformation of binary plasmid constructs into Agrobacterium tumefaciens strain LBA 4404, T2 progeny analyzed after plant transformation
Purification: SDS-PAGE
Names used: ribonuclease LX (belongs to the T2/S-RNase family)

Getz, M.M.; Andrews, A.J.; Fierke, C.A.; Al-Hashimi, H.M. Structural plasticity and Mg2+ binding properties of RNase P P4 from combined analysis of NMR residual dipolar couplings and motionally decoupled spin relaxation (2007), RNA, 13, 251-266.
Organisms: Bacillus subtilis
Metals and ions: Mg2+
Cloning: RNase P is a ribonucleoprotein consisting of a large RNA and protein components, RNA P4 helix samples are prepared by in vitro transcription reactions
Names used: ribonuclease P; RNase P

McVey, C.E.; Amblar, M.; Barbas, A.; Cairrao, F.; Coelho, R.; Romao, C.; Arraiano, C.M.; Carrondo, M.A.; Frazao, C. Expression, purification, crystallization and preliminary diffraction data characterization of Escherichia coli ribonuclease II (RNase II) (2006), Acta Crystallogr. Sect. F, F62, 684-687.
Organisms: Escherichia coli
Natural substrates and products: two-stage endonucleolytic cleavage to nucleoside 3'-phosphates and 3'-phosphooligonucleotides with 2',3'-cyclic phosphate intermediates
Metals and ions: Mg2+
Variants: D209N (catalytically inactive mutant, able to bind the substrate); in addition the selenomethionine-derivatized D209N protein is produced
Molecular weight: 74000 Da (determined by SDS-PAGE)
Crystal structure: wild-type RNase II is crystallized in two crystal forms, diffraction data are collected to 2.44 and 2.75 A resolution, the D209N mutant crystals diffract to 2.74 A
Cloning: for overexpression in Escherichia coli BL21DE3 cells
Purification: using a HisTrap-Chelating HP column, the His-tag is removed in some batches, using biotinylated thrombin
Names used: ribonuclease II; ribonuclease T2; RNase II

BRENDA reference 683769
Organisms: Escherichia coli
Natural substrates and products: tRNAs that contains the hypermodified nucleoside queuosine, Q, at the wobble position
Inhibitors (-): protein Im5 (immunity protein, in the study different mutants of Im5 are investigated)
Crystal structure: the crystal structure of the activity domain of colcin E5, E5-CRD, in complex with immunity protein Im5 at a resolution of 1.15 A is reported
Names used: colicin E5; ribonuclease

BRENDA reference 683835
Organisms: Homo sapiens
Natural substrates and products: RNA + H2O -> ? (RNase L cleaves RNAs predominantly after single-stranded UA and UU dinucleotides)
Activators (+): viral dsRNA (viral dsRNA provokes the synthesis of 2'-5' oligoadenylate, 2-5A, binding of 2-5A to ankyrin repeats of monomeric RNase L leads to RNase L dimerization and activation)
Inhibitors (-): poliovirus RNA
Source tissue: HeLa cell (transfected with pcDNA3 vectors to establish a cell line overexpressing wild-type RNase L, with a dominant negative mutation, and control HeLa cells carrying the vector alone)
Variants: R667A (dominant negative mutation)
Subunits: dimer
pH optimum: 7.4 (RNA cleavage assay)
Temperature range: 25-30 °C (RNA cleavage assay)
Cloning: untagged recombinant human RNase L in a baculovirus vector is expressed in SF21 insect cells, into pcDNA3 vectors for stable transfection of HeLa cells
Purification: using CL6B Blue Sepharose affinity resin, a MonoQ column
Application: medicine (it will be important, for proving advantageous in vaccines, to determine whether mutations in the RNA structure associated with the inhibition of RNAse L attenuate polyviruses or other group C enteroviruses in vivo)
Names used: RNase L

Naito, T.; Yokogawa, T.; Kim, H.S.; Matsuda, A.; Sasaki, T.; Fukushima, M.; Kitade, Y.; Wataya, Y. A novel apoptotic pathway of 3-Ethynylcytidine(ECyd) involving the inhibition of RNA synthesis--the possibility of RNase L activated pathway as a target of ECyd (2007), Nucleic Acids Symp. Ser., 51, 435-436.
Organisms: Mus musculus
Activators (+): 2',5'-oligoadenylates 2-5A
Names used: RNase L

BRENDA reference 683981
Organisms: Vigna unguiculata
Metals and ions: Cu2+ (ion inhibits DNA hydrolyzing activity); Hg2+ (ion inhibits DNA hydrolyzing activity); Zn2+ (ion inhibits DNA hydrolyzing activity)
Activators (+): MgCl2 (stimulates DNA hydrolyzing activity)
Source tissue: cotyledon; leaf; root; seedling; stem
Molecular weight: 16000 Da (determined by SDS-PAGE)
pH optimum: 5.8 (DNA hydrolyzing activity assay); 5.8 (RNase activity assay)
Temperature optimum: 40 °C (DNA hydrolyzing activity assay)
Purification: extracts of different parts of the plant are precipitated with ammonium sulfate, the resuspended and dialysed protein fractions are purified using CM-cellulose, DEAE-Sephadex A-25 and Sephadex G-50 columns
Names used: ribonuclease; RNase